MNXR189974: (N-acetylneuraminyl)-galactosylglucosylceramide N-acetylgalactosaminyltransferase

Reaction: UDP-N-acetyl-alpha-D-galactosamine (MNXM1100890) + a ganglioside GM3 (d18:1(4E)) (MNXM1371878) = UDP (MNXM1102128) + a ganglioside GM2 (d18:1(4E)) (MNXM1103864)
Not balanced or not checked.
Compounds:
- UDP-N-acetyl-alpha-D-galactosamine (MNXM1100890; chebi:67138), C17H25N3O17P2, charge -2, SMILES CC(=O)N[C@H]1[C@@H](OP(=O)([O-])OP(=O)([O-])OC[C@H]2O[C@@H](N3C=CC(=O)NC3=O)[C@H](O)[C@@H]2O)O[C@H](CO)[C@H](O)[C@@H]1O
- a ganglioside GM3 (d18:1(4E)) (MNXM1371878; chebi:60065), C42H72N2O21*, charge -1, SMILES [*]C(=O)N[C@@H](CO[C@@H]1O[C@H](CO)[C@@H](O[C@@H]2O[C@H](CO)[C@H](O)[C@H](O[C@]3(C(=O)[O-])C[C@H](O)[C@@H](NC(C)=O)[C@H]([C@H](O)[C@H](O)CO)O3)[C@H]2O)[C@H](O)[C@H]1O)[C@H](O)/C=C/CCCCCCCCCCCCC
- UDP (MNXM1102128; chebi:58223), C9H11N2O12P2, charge -3, SMILES O=C1C=CN([C@@H]2O[C@H](COP(=O)([O-])OP(=O)([O-])[O-])[C@@H](O)[C@H]2O)C(=O)N1
- a ganglioside GM2 (d18:1(4E)) (MNXM1103864; chebi:71502), C50H85N3O26*, charge -1, SMILES [*]C(=O)N[C@@H](CO[C@@H]1O[C@H](CO)[C@@H](O[C@@H]2O[C@H](CO)[C@H](O[C@@H]3O[C@H](CO)[C@H](O)[C@H](O)[C@H]3NC(C)=O)[C@H](O[C@]3(C(=O)[O-])C[C@H](O)[C@@H](NC(C)=O)[C@H]([C@H](O)[C@H](O)CO)O3)[C@H]2O)[C@H](O)[C@H]1O)[C@H](O)/C=C/CCCCCCCCCCCCC
EC numbers: 2.4.1.92 ((N-acetylneuraminyl)-galactosylglucosylceramide N-acetylgalactosaminyltransferase)

The same reaction in each source database:
- Rhea 12588: a ganglioside GM3 (d18:1(4E)) + UDP-N-acetyl-alpha-D-galactosamine = a ganglioside GM2 (d18:1(4E)) + UDP + H(+)
